Organism: Methanothermobacter marburgensis (strain ATCC BAA-927 / DSM 2133 / JCM 14651 / NBRC 100331 / OCM 82 / Marburg) (Methanobacterium thermoautotrophicum)

Sub-pathway: 5-aminolevulinate from L-glutamyl-tRNA(Glu)
Step 1 of 2: Glutamyl-tRNA reductase, gene hemA (MTBMA_c13940), UniProt P42809, EC 1.2.1.70
  (S)-4-amino-5-oxopentanoate + tRNA(Glu) + NADP(+) = L-glutamyl-tRNA(Glu) + NADPH + H(+) [RHEA:12344] PMID:8831980
  Function: Catalyzes the NADPH-dependent reduction of glutamyl-tRNA(Glu) to glutamate 1-semialdehyde (GSA).

Pathway: protoporphyrin-IX biosynthesis (porphyrin-containing compound metabolism) in Methanothermobacter marburgensis (strain ATCC BAA-927 / DSM 2133 / JCM 14651 / NBRC 100331 / OCM 82 / Marburg) (Methanobacterium thermoautotrophicum).
